MNXR168697: R-phycocyanin alpha-cysteine-84 phycourobilin lyase/isomerase

Reaction: apo-L-cysteinyl(84)-[R-phycocyanin alpha-subunit] + (2R,3E)-phycoerythrobilin = phycourobilin-L-cysteinyl(84)-[R-phycocyanin alpha-subunit]
Not balanced or not checked.
Compounds:
- apo-L-cysteinyl(84)-[R-phycocyanin alpha-subunit] (MNXM1090268; rheaG:11235)
- (2R,3E)-phycoerythrobilin (MNXM728550; chebi:85276), C33H36N4O6, charge -2, SMILES C=CC1=C(C)[C@@H](CC2=C(C)C(CCC(=O)[O-])=C(/C=C3\N=C(/C=C4\NC(=O)[C@H](C)\C4=C/C)C(C)=C3CCC(=O)[O-])N2)NC1=O
- phycourobilin-L-cysteinyl(84)-[R-phycocyanin alpha-subunit] (MNXM1090283; rheaG:11257)
EC numbers: 4.4.1.33 (R-phycocyanin alpha-cysteine-84 phycourobilin lyase/isomerase)

The same reaction in each source database:
- Rhea 45548: phycourobilin-L-cysteinyl(84)-[R-phycocyanin alpha-subunit] = apo-L-cysteinyl(84)-[R-phycocyanin alpha-subunit] + (2R,3E)-phycoerythrobilin
